Curated chemical-gene interactions, Comparative Toxicogenomics Database
Organism: Bombyx mori

Interactions in context:
- the compound binds to and results in increased activity of OCTBETA2R protein (PMID 20417278)

Compound: Naphazoline (MeSH D009278)
